Organism: Homo sapiens

Receptors in cell-cell communication lists:
1. IL17RD (Interleukin-17 receptor D): listed by ConnectomeDB2025; PMID 25378394
2. TNF (Tumor necrosis factor): listed by HPMR (via LIANA); most lists have ligand and receptor the other way round

Ligand: TNFRSF1B
Protein name: Tumor necrosis factor receptor superfamily member 1B